Organism: Homo sapiens
Assembly: Heterononadecamer

Components:
TAF4 (Transcription initiation factor TFIID subunit 4, UniProt O00268), 2 copies
TBP (TATA-box-binding protein, UniProt P20226), 1 copy
TAF1 (Transcription initiation factor TFIID subunit 1, UniProt P21675), 1 copy
TAF6 (Transcription initiation factor TFIID subunit 6, UniProt P49848), 2 copies
TAF10 (Transcription initiation factor TFIID subunit 10, UniProt Q12962), 1 copy
TAF5 (Transcription initiation factor TFIID subunit 5, UniProt Q15542), 2 copies
TAF13 (Transcription initiation factor TFIID subunit 13, UniProt Q15543), 1 copy
TAF11 (Transcription initiation factor TFIID subunit 11, UniProt Q15544), 1 copy
TAF7 (Transcription initiation factor TFIID subunit 7, UniProt Q15545), 1 copy
TAF12 (Transcription initiation factor TFIID subunit 12, UniProt Q16514), 2 copies
TAF9 (Transcription initiation factor TFIID subunit 9, UniProt Q16594), 2 copies
TAF3 (Transcription initiation factor TFIID subunit 3, UniProt Q5VWG9), 1 copy
TAF2 (Transcription initiation factor TFIID subunit 2, UniProt Q6P1X5), 1 copy
TAF8 (Transcription initiation factor TFIID subunit 8, UniProt Q7Z7C8), 1 copy

Disease: Spinocerebellar ataxia type 17 [MONDO:0011781]: a rare subtype of type I autosomal dominant cerebellar ataxia (ADCA type I; see this term). It is characterized by a variable clinical picture which can include dementia, psychiatric disorders, parkinsonism, dystonia, chorea, spasticity, and epilepsy.; X-linked dystonia-parkinsonism (DYT3) [MONDO:0010747]: a neurodegenerative movement disorder characterized by adult-onset parkinsonism that is frequently accompanied by focal dystonia, which becomes generalized over time, and that has a highly variable clinical course.; X-linked syndromic intellectual disability [MONDO:0020119]: an X-linked recessive neurodevelopmental disorder characterized by delayed psychomotor development, intellectual disability, and characteristic facial features.
EC: 2.3.1.48, 2.7.11.1
Rhea reactions: RHEA:17989, RHEA:46608, RHEA:45948
Reactome: R-HSA-109626
PDB structures: 6MZC, 6MZD, 4wv4, 1H3O, 1BH8, 1BH9, 4rgw
EMDB maps: EMD-9298, EMD-9302, EMD-2230, EMD-2231, EMD-2284, EMD-2287, EMD-1195, EMD-1196, EMD-2229, EMD-1194
Evidence: biological system reconstruction evidence based on inference from background scientific knowledge used in manual assertion (ECO:0005547)
References: PMID 30442764, PMID 25586196, PMID 12237304, PMID 23332750, PMID 27007846, PMID 16531235, PMID 9695952, PMID 25412659, PMID 23292512, PMID 19308322

Complex: General transcription factor complex TFIID
Complex Portal accession: CPX-915
Also called: Transcription factor complex IID

General transcription factor complex that acts as the primary core promoter recognition factor in the initiation of RNA polymerase II (Pol II)-dependent transcription. The TBP subunit of TFIID recognizes and binds to the TATA box (if present), while TAF1 and TAF2 interact with the Initiator element (Inr), and TAF1 and the TAF6-TAF9 module recognizes the downstream core promoter element (DPE). Other core promoter elements, such as the motif ten element (MTE), may also be involved. Binding of the general transcription factor complex TFIIA (CPX-519) enhances binding of TFIID to the core promoter and nucleates pre-initiation complex (PIC) assembly. Following recruitment of TFIIA to TFIID, TFIIB, TFIIF (CPX-79), Pol II, TFIIE and TFIIH are successively assembled at the core promoter, allowing the PIC to initiate Pol II transcription. While TFIID is essential for transcription and its post-mitotic reinitiation, the loss of one or more subunits does not harm ongoing transcription during any given cell cycle. TFIID promoter binding appears to be regulated by histone modifications: TAF1 bromodomains (1361-1617 aa, IPR001487) bind the modified histone tails of acetylated H4K16, H4K5/K12 and H4K8/K16. TAF1 also appears to exhibit histone acetyltransferase activity towards histones H3 and H4. TAF3 and the PHD domains of other TFIID subunits bind modified histone tails carrying trimethylated H3K4 in combination with acetylated H3K9 and H3K14. TAF1 phosphorylates TP53 (P04637) on Thr-55, leading to TP53 degradation and G1 cell cycle progression. Spermatocytes contain variants of TAF-containing complexes, including the TAF4B variant (CPX-930).

Properties: TFIID can be divided into three lobes, A, B and C which arrange around a central cavity. The conformation of lobe A relative to lobes B and C changes as TFIID binds to both, TFIIA (CPX-519) and the core promoter, enhancing its DNA-binding capacity. In the canonical (or unbound) state, TATA-box binding protein TBP of lobe A binds the TAF1-TAF7 subcomplex of lobe C. Binding of TFIIA complex to TBP forms the rearranged (or promoter-bound) state, whereby lobe A is released from lobe C and binds proximal to lobe B and to the TATA-box. During this conformational change TBP is released from binding to TAF1 but its B lobe binding partner(s) are as yet to be determined. Lobe C contains at least TAF1, TAF2, TAF6, TAF7 and TAF8. The winged helix domain of TAF1 forms a major interaction at the junction of the downstream promoter elements MTE and DPE and the aminopeptidase-like domain (APD) of TAF2 domain 3 interacts with the MTE. TAF6 forms a homodimer that, together with TAF8, binds TAF2 of lobe C to lobe B. A core complex, formed by histone-fold domain (HFD)-containing subunits from lobes B and C, links the TAF1-TAF2-TAF7 subcomplex of lobe C to lobe A. It contains at least the HFD-containing heterodimers TAF4-TAF12 (x2), TAF6-TAF9 (x2), TAF8-TAF10 and TAF11-TAF13 as well as two TAF5 subunits that appear to form the scaffold for the heterodimers. However, the HFD-containing heterodimers may be too far apart from each other to form histone-like tetramer and octamer structures. The core complex forms a clamp in which the remaining subunits assemble dynamically. TAF4 can be replaced by TAF4B (Q92750) with TFIID remaining functional. TFIID complexes in which both TAF9 and TAF9b are present exist, TAF9 and TAF9B have been shown to regulate different sets of genes with only a small overlap. TAF7 may get released from the PIC without loosing complex integrity and transcription initiation. MW >1 megaDa

Gene Ontology: protein serine/threonine kinase activity (GO:0004674); mRNA transcription from RNA polymerase II promoter (GO:0042789); positive regulation of transcription initiation from RNA polymerase II promoter (GO:0060261); RNA polymerase II transcriptional preinitiation complex assembly (GO:0051123); transcription factor TFIID complex (GO:0005669); RNA polymerase II regulatory region sequence-specific DNA binding (GO:0000977); histone acetyltransferase activity (GO:0004402); RNA polymerase II general transcription initiation factor activity (GO:0016251); nucleus (GO:0005634)